Lysyl oxidase homolog 2A (gene LOXL2A, UniProt F1QQC3, HMDBP13382); also called Lysyl oxidase-like protein 2A

Organism: Danio rerio
EC: 1.4.3.13
Specific function: Mediates the post-translational oxidative deamination of lysine residues on target proteins leading to the formation of deaminated lysine (allysine) (By similarity). Acts as a transcription corepressor and specifically mediates deamination of trimethylated 'Lys-4' of histone H3 (H3K4me3), a specific tag for epigenetic transcriptional activation (By similarity). Shows no activity against histone H3 when it is trimethylated on 'Lys-9' (H3K9me3) or 'Lys-27' (H3K27me3) or when 'Lys-4' is monomethylated (H3K4me1) or dimethylated (H3K4me2) (By similarity). Also mediates deamination of methylated TAF10, a member of the transcription factor IID (TFIID) complex, which induces release of TAF10 from promoters, leading to inhibition of TFIID-dependent transcription (By similarity). LOXL2-mediated deamination of TAF10 results in transcriptional repression of genes required for embryonic stem cell pluripotency (By similarity). Involved in epithelial to mesenchymal transition (EMT) and participates in repression of E-cadherin, probably by mediating deamination of histone H3 (By similarity). When secreted into the extracellular matrix, promotes cross-linking of extracellular matrix proteins by mediating oxidative deamination of peptidyl lysine residues in precursors to fibrous collagen and elastin (By similarity). Acts as a regulator of sprouting angiogenesis, probably via collagen IV scaffolding (PubMed:21835952). Acts as a regulator of chondrocyte differentiation, probably by regulating expression of factors that control chondrocyte differentiation (By similarity). Required with loxl2b for correct expression of Sox2 and for neural differentiation (PubMed:25959397).
Domains: Lysyl_oxidase (PF01186), SRCR; (PF00530)

Associated metabolites
Elastin

Gene Ontology
Biological process: negative regulation of transcription from RNA polymerase II promoter; endothelial cell proliferation; epithelial to mesenchymal transition; endothelial cell migration; positive regulation of chondrocyte differentiation; collagen fibril organization; negative regulation of transcription, DNA-dependent; response to hypoxia; sprouting angiogenesis; heterochromatin organization; negative regulation of stem cell population maintenance; peptidyl-lysine oxidation; positive regulation of epithelial to mesenchymal transition
Cellular component: basement membrane; endoplasmic reticulum; chromatin; membrane; nucleus; extracellular space
Molecular function: calcium ion binding; copper ion binding; scavenger receptor activity; protein-lysine 6-oxidase activity

References
PMID 23594743, PMID 17543297, PMID 21835952, PMID 25959397